Miscellaneous

ModelSEED model template for mycobacteria. Each reaction is followed by the functional roles that bring it into a model.

L-Glutamate [outside] + H+ [outside] <=> L-Glutamate [inside] + H+ [inside] (rxn05297; conditional)
  requires: Proton/glutamate symport protein OR Glutamate-aspartate carrier protein